benzo(a)fluorene
Homo sapiens, Comparative Toxicogenomics Database, MeSH C041511

Benzo(a)fluorene results in increased expression of mRNA:
- CYP1B1, GSTA1, HMOX1, NQO1, TJP2 (PMID 38673911)
- AKR1C1, CYP1A1 (PMID 17253728)

Interactions in context:
- [retene co-treated with benzo(a)fluorene co-treated with benzo(b)fluorene co-treated with benzo(c)fluorene co-treated with triphenylene co-treated with benzo(e)pyrene co-treated with 1,12-benzoperylene] results in increased expression of ALDH3A1 mRNA (PMID 38673911)
- [retene co-treated with benzo(a)fluorene co-treated with benzo(b)fluorene co-treated with benzo(c)fluorene co-treated with triphenylene co-treated with benzo(e)pyrene co-treated with 1,12-benzoperylene] results in increased expression of CYP1A1 mRNA (PMID 38673911)
- [retene co-treated with benzo(a)fluorene co-treated with benzo(b)fluorene co-treated with benzo(c)fluorene co-treated with triphenylene co-treated with benzo(e)pyrene co-treated with 1,12-benzoperylene] results in increased expression of CYP1B1 mRNA (PMID 38673911)
- [retene co-treated with benzo(a)fluorene co-treated with benzo(b)fluorene co-treated with benzo(c)fluorene co-treated with triphenylene co-treated with benzo(e)pyrene co-treated with 1,12-benzoperylene] results in increased expression of HMOX1 mRNA (PMID 38673911)
- [retene co-treated with benzo(a)fluorene co-treated with benzo(b)fluorene co-treated with benzo(c)fluorene co-treated with triphenylene co-treated with benzo(e)pyrene co-treated with 1,12-benzoperylene] results in increased expression of TJP2 mRNA (PMID 38673911)
